One subsystem of iCW773R, a genome-scale metabolic model of Corynebacterium glutamicum ATCC 13032: 8 reactions and 2 genes.
The model file names no subsystems; reactions are grouped by the subsystem or pathway that their identifiers have in BiGG, VMH, KEGG or MetaCyc, so a group may be only a fragment of its pathway.

- L-Aspartate [extracellular space] + H+ [extracellular space] → L-Aspartate [cytosol] + H+ [cytosol]. L-aspartate transport in via proton symport  reversible, no gene assigned.
- Cytidine [extracellular space] + H+ [extracellular space] ⇌ Cytidine [cytosol] + H+ [cytosol]. cytidine transport in via proton symport, reversible, no gene assigned.
- L-Glutamine [extracellular space] + H+ [extracellular space] ⇌ L-Glutamine [cytosol] + H+ [cytosol]. L-gln reversible transport via proton symport, no gene assigned.
- H+ [extracellular space] + L-Methionine [extracellular space] ⇌ H+ [cytosol] + L-Methionine [cytosol]. L-met reversible transport via proton symport, no gene assigned.
- H+ [extracellular space] + Thymidine [extracellular space] ⇌ H+ [cytosol] + Thymidine [cytosol]. thymidine transport in via proton symport, reversible, no gene assigned.
- ATP [cytosol] + H2O [cytosol] + Trehalose [extracellular space] → ADP [cytosol] + H+ [cytosol] + Phosphate [cytosol] + Trehalose [cytosol]. trehalose transport via ABC system, no gene assigned.
- H+ [extracellular space] + Uracil [extracellular space] ⇌ H+ [cytosol] + Uracil [cytosol]. uracil transport in via proton symport, reversible, encoded by Cgl0824 or Cgl2358.
- H+ [extracellular space] + Uridine [extracellular space] ⇌ H+ [cytosol] + Uridine [cytosol]. uridine transport in via proton symport, reversible, no gene assigned.

Subsystem: Transport, periplasmatic